Reaction: 1D-myo-inositol 2,4,5-triphosphate (MNXM163348) + H2O (WATER) = 1D-myo-inositol 2,5-bisphosphate (MNXM164714) + phosphate (MNXM9)
Mass and charge balanced.

The same reaction in each source database:
- MetaCyc: D-myo-inositol (2,4,5) trisphosphate + H2O => D-myo-inositol (2,5) bisphosphate + phosphate
- Rhea: 1D-myo-inositol 2,4,5-triphosphate + H2O = 1D-myo-inositol 2,5-bisphosphate + phosphate
- ModelSEED: H2O + 1D-myo-inositol (2,4,5) trisphosphate = Phosphate + 1D-myo-inositol (2,5) bisphosphate

Names: multiple inositol-polyphosphate phosphatase
EC numbers: 3.1.3.62 (multiple inositol-polyphosphate phosphatase)
Source identifiers: MetaCyc RXN-17490, Rhea 68320, ModelSEED rxn47028
MetaNetX MNXR120954
